# (S)-N-methylcanadine 1-hydroxylase
EC 1.14.14.166
Class: Oxidoreductases > Acting on paired donors, with incorporation or reduction of molecular oxygen > With reduced flavin or flavoprotein as one donor, and incorporation of one atom of oxygen into the other donor
Systematic name: (S)-cis-N-methylcanadine,[reduced NADPH---hemoprotein reductase]:oxygen oxidoreductase (1-hydroxylating)
Also called: CYP82Y1 (gene name); (S)-N-methylcanadine,[reduced NADPH---hemoprotein reductase]:oxygen oxidoreductase (1-hydroxylating)

Reaction
(S)-cis-N-methylcanadine + [reduced NADPH---hemoprotein reductase] + O2 = (S)-1-hydroxy-cis-N-methylcanadine + [oxidized NADPH---hemoprotein reductase] + H2O

Reactions in KEGG
(S)-cis-N-Methylcanadine + [Reduced NADPH---hemoprotein reductase] + Oxygen <=> (S)-1-Hydroxy-cis-N-methylcanadine + [Oxidized NADPH---hemoprotein reductase] + H2O (R11687)

Substrates
(S)-cis-N-methylcanadine; [reduced NADPH---hemoprotein reductase]; O2

Products
(S)-1-hydroxy-cis-N-methylcanadine; [oxidized NADPH---hemoprotein reductase]; H2O

Pathways
Isoquinoline alkaloid biosynthesis (map00950)
Metabolic pathways (map01100)
Biosynthesis of secondary metabolites (map01110)

Comment
This cytochrome P-450 (heme-thiolate) enzyme, characterized from the plant Papaver somniferum (opium poppy), participates in the biosynthesis of the isoquinoline alkaloid noscapine.

Orthologs
(S)-N-methylcanadine 1-hydroxylase (CYP82Y1, K20621)

History
EC 1.14.14.166 created 2018

References
Dang TT and Facchini PJ. CYP82Y1 is N-methylcanadine 1-hydroxylase, a key noscapine biosynthetic enzyme in opium poppy. J Biol Chem 289:2013-26 (2014) PMID:24324259
Li Y et al. Complete biosynthesis of noscapine and halogenated alkaloids in yeast. Proc Natl Acad Sci U S A 115:E3922-E3931 (2018) PMID:29610307
